Gibberellin biosynthesis in Phaseolus coccineus (Scarlet runner bean) (Phaseolus multiflorus)

Class: Plant hormone biosynthesis

Member: Gibberellin 2-beta-dioxygenase, gene GA2OX1, UniProt Q9XG83, EC 1.14.11.13
  gibberellin A1 + 2-oxoglutarate + O2 = gibberellin A8 + succinate + CO2 [RHEA:15005]
  Cofactors: Fe cation
  Function: Catalyzes the 2-beta-hydroxylation of several biologically active gibberellins, leading to the homeostatic regulation of their endogenous level. Catabolism of gibberellins (GAs) plays a central role in plant development. Converts GA9/GA20 to GA51/GA29 and GA4/GA1 to GA34/GA8.
